(2E,5S,6E,8E,10E)-5-hydroxydodeca-2,6,8,10-tetraenal (cpd33489) in ModelSEED biochemistry

formula C12H16O2, charge 0, mass 192.257; SMILES C/C=C/C=C/C=C/[C@@H](O)C/C=C/C=O; InChIKey DGTDQLBODFQKFP-QHHLHPODSA-N

MetaCyc CPD-19920; ChEBI 141054

Formed in:
- Pyruvate + (2E,5S,6E,8E,10E)-1-aminododeca-2,6,8,10-tetraen-5-ol <=> L-Alanine + (2E,5S,6E,8E,10E)-5-hydroxydodeca-2,6,8,10-tetraenal (rxn41585, EC 2.6.1.ae)
- NADH + 5 NADPH + 12 H+ + 6 Malonyl-CoA <=> 4 H2O + NAD + 5 NADP + 6 CoA + 6 CO2 + (2E,5S,6E,8E,10E)-5-hydroxydodeca-2,6,8,10-tetraenal (rxn44792, EC 2.3.1.ci)